References for The Cubozoan Protein Toxin (CPT) Family (TC 1.C.112)

Andreosso, A., P.S. Bansal, M.J. Smout, D. Wilson, J.E. Seymour, and N.L. Daly. (2018). Structural Characterisation of Predicted Helical Regions in the CfTX-1 Toxin. Mar Drugs 16:.
Brinkman DL., Konstantakopoulos N., McInerney BV., Mulvenna J., Seymour JE., Isbister GK. and Hodgson WC. (2014). Chironex fleckeri (box jellyfish) venom proteins: expansion of a cnidarian toxin family that elicits variable cytolytic and cardiovascular effects. J Biol Chem. 289(8):4798-812.
Brinkman, D. and J. Burnell. (2007). Identification, cloning and sequencing of two major venom proteins from the box jellyfish, Chironex fleckeri. Toxicon 50: 850-860.
Brinkman, D.L. and J.N. Burnell. (2009). Biochemical and molecular characterisation of cubozoan protein toxins. Toxicon 54: 1162-1173.
Law, Y.H. (2018). Stopping the sting. Science 362: 631-635.
Nagai, H., K. Takuwa, M. Nakao, B. Sakamoto, G.L. Crow, and T. Nakajima. (2000). Isolation and characterization of a novel protein toxin from the Hawaiian box jellyfish (sea wasp) Carybdea alata. Biochem. Biophys. Res. Commun. 275: 589-594.
Nagai, H., K. Takuwa, M. Nakao, E. Ito, M. Miyake, M. Noda, and T. Nakajima. (2000). Novel proteinaceous toxins from the box jellyfish (sea wasp) Carybdea rastoni. Biochem. Biophys. Res. Commun. 275: 582-588.
Tibballs, J., A.A. Yanagihara, H.C. Turner, and K. Winkel. (2011). Immunological and toxinological responses to jellyfish stings. Inflamm Allergy Drug Targets 10: 438-446.